Pathway figure: Both the EMP (red) and the OPP (blue) pathways share intermediates with the Calvin–Benson cycle (circled in red), but not the ED (green) pathway
Paper: PMC4868481
Automatic matches of the figure's words to Homo sapiens gene names (unchecked): RPE, TKT, EDA, GAPDH
